Organism: Homo sapiens

Regulation collected from pathway and interaction resources:
1. E2F1 (Transcription factor E2F1) activates [this gene product] [ACSN, SPIKE; PMID 15897325, 18319725]
2. FGFR3 (Fibroblast growth factor receptor 3) acts on [this gene product] [HPRD, PhosphoPoint, SPIKE; PMID 16169070]
3. MAP3K14 (Mitogen-activated protein kinase kinase kinase 14) acts on [this gene product] [NetPath, PhosphoPoint, SPIKE, Wang; PMID 14743216]
4. Signalling regulators without a cited paper, each acts on [this gene product]: AURKB [PhosphoSite, iPTMnet]
5. Signalling regulators without a cited paper, each activates [this gene product]: EIF5B, EIF6 [Wang]
6. Phosphorylation at Ser130 by AURKB [PhosphoSite]
7. Binding partners, no direction known: ARIH2 [HPRD, SPIKE; PMID 16169070]; ARL15 [HPRD, SPIKE; PMID 16169070]; DUSP23 [HPRD, SPIKE; PMID 16169070]; MINDY3 [HPRD, SPIKE; PMID 16169070]; NUDT3 [HPRD, SPIKE; PMID 16169070]; RIOX1 [DIP, HINT; PMID 24814345, 26327385, 33961781]; RPL11 [HINT, Wang; PMID 33961781, 35271311]; RPL23A [HINT, Wang; PMID 23636399, 25901680, 25957688, 27665925, 29143818, 31080011, 31160784, 32268098, 32601485, 32669547, 32680882, 32687489, 33009412, 33961781, 35674491, 36259929, 36909531, 37410842, 37491604, 37992713, 38227611, 38383785, 38383789]; RPL34 [HINT, Wang; PMID 23636399, 25901680, 25957688, 27665925, 29143818, 31080011, 31160784, 32268098, 32669547, 32680882, 33009412, 35674491, 37410842, 37491604, 37992713, 38227611, 38383785]; RPL4 [HINT, Wang; PMID 33961781, 35271311]; RPL7A [HINT, Wang; PMID 23636399, 25901680, 25957688, 27665925, 29143818, 31080011, 31160784, 32268098, 32601485, 32669547, 32680882, 32687489, 33009412, 33479117, 33961781, 35674491, 36259929, 36909531, 37410842, 37491604, 37992713, 38227611, 38383785, 38383789]; RPS3A [HINT, Wang; PMID 25901680, 31080011, 31160784, 32268098, 32680882, 33009412, 33961781, 36259929, 37992713, 38227611]; ST3GAL3 [HPRD, SPIKE; PMID 16169070]

Intercellular roles and location: intracellular
NetPath pathways: Tumor necrosis factor (TNF) alpha

Target: RPL8
Identifier: P62917
Protein name: Large ribosomal subunit protein uL2